MNXR135268: R03833

Reaction: (S)-reticuline + A = AH2 + 1,2-dehydroreticuline
Not balanced or not checked.
Compounds:
- (S)-reticuline (MNXM1059; chebi:57873), C19H24NO4, charge 1, SMILES COC1=CC2=C(C=C1O)[C@H](CC1=CC(O)=C(OC)C=C1)[NH+](C)CC2
- A (MNXM35; chebi:13193), H4*, charge 0, SMILES [H][*]([H])([H])[H]
- AH2 (MNXM1102421; seedM:cpd11610)
- 1,2-dehydroreticuline (MNXM3351; chebi:18363), C19H22NO4, charge 1, SMILES COC1=CC2=C(C=C1O)C(CC1=CC(O)=C(OC)C=C1)=[N+](C)CC2
EC numbers: 1.5.-.-

The same reaction in each source database:
- ModelSEED rxn06501 (R03833): (+)-Reticuline + A = 1,2-Dehydroreticuline + AH2
